T-box(Thr) regulon
Streptococcus thermophilus CNRZ1066, RegPrecise 3

Biological process: Amino acid metabolism
Effector: Thr-tRNA
Regulator family: RF00230
Regulog: T-box(Thr) - Streptococcaceae
Regulator type: RNA regulatory element
Size: 2 genes in 1 operons
Method: comparative genomics reconstruction; positions are relative to the first gene's start codon

Regulated operons:
Operon str0571-thrS
  Element: TATAATAACGCATAG... at -185 (score 66.6)
  str0571: hypothetical protein
  thrS (str0572): Threonyl-tRNA synthetase (EC 6.1.1.3)
